# trans-Zeatin riboside monophosphate
KEGG compound C16430

Properties
Formula: C15H22N5O8P
Exact mass: 431.1206
Mol weight: 431.34

Reactions
N6-(delta2-Isopentenyl)-adenosine 5'-monophosphate + [Reduced NADPH---hemoprotein reductase] + Oxygen <=> trans-Zeatin riboside monophosphate + [Oxidized NADPH---hemoprotein reductase] + H2O (R08055)
trans-Zeatin riboside diphosphate + H2O <=> trans-Zeatin riboside monophosphate + Orthophosphate (R08064)
trans-Zeatin riboside monophosphate <=> Dihydrozeatin riboside monophosphate (R08065)
trans-Zeatin riboside monophosphate + H2O <=> trans-Zeatin riboside + Orthophosphate (R08070)

Pathways
Zeatin biosynthesis (map00908)
Biosynthesis of secondary metabolites (map01110)

Cross-references
PubChem: 47205727
ChEBI: 71719
NIKKAJI: J510.866G
